SynGO synapse annotation of Htr1a
Organism: Rattus norvegicus
Type: Gene Ontology causal activity model
Rationale: The authors use paired pulse depression in GABAergic neurons of the CA1 region as an indicator of presynaptic site of action. They showed that application of a 5HT1a agonist in slices relieves depression and causes facilitation, as measured by eIPSC recordings. The authors also investigated the effects of the agonist in isolated nerve-bouton preparations to further validate the presynaptic site of action. 21/11/2017 Pim - Term selected by expert ('integral component of presynaptic membrane (GO:0099056)') matches the interpretation of experimental data by the authors: "We conclude that 5-HT inhibits GABAergic mIPSCs by inactivating the AC-cAMP signal transduction pathway via a G-protein-coupled 5-HT1A receptor and this intracellular pathway directly acts on the GABA-releasing process independent of K+ and Ca2+ channels in the presynaptic nerve terminals." - Although BP data may provide misleading clues on the precise localization of the regulating protein I follow the opinion by the authors and expert in this matter on the presynaptic localization of the 5-HT1a protein in this system.. Experimental description: Wisar rats from 10-14 D old (Methods)

Annotated activities:
1. activity of Htr1a [cell-based assay, patch-clamp recording, pharmacological assay: PMID 10381597]
   part of: presynaptic modulation of chemical synaptic transmission (occurs in GABA-ergic synapse (part of hippocampal formation)) [PMID 10381597]

Gene products: Htr1a